diacylglycerol kinase zeta
Class: enzyme
Family: Diacylglycerol kinases
Genes: human DGKZ; mouse Dgkz; rat Dgkz

Ligands:
BMS-502 (inhibitor, inhibition; pIC50 8.7; human; PMID 37465293)
alcudacigib (inhibitor, inhibition, selective; pIC50 8.1; human)